SNORD123 (Homo sapiens): relations recorded in Comparative Toxicogenomics Database

SNORD123 is affected by entinostat [PMID 27188386]; silicon dioxide [PMID 23806026].